A KEGG ortholog group

Functional classification
* KEGG Orthology (KO) > Brite Hierarchies > Protein families: metabolism > Peptidases and inhibitors
* Enzymes > 3. Hydrolases > 3.4  Acting on peptide bonds (peptidases) > 3.4.11  Aminopeptidases > 3.4.11.19  D-stereospecific aminopeptidase
* Peptidases and inhibitors > Mixed peptidases > Family P1: DmpA aminopeptidase family

This ortholog is D-aminopeptidase.
KEGG ortholog K01266
Symbol: dmpA, dap
EC: 3.4.11.19

Genes in model organisms
* Pseudomonas aeruginosa PAO1: PA1486

References
* Asano Y et al. Structural similarity of D-aminopeptidase to carboxypeptidase DD and beta-lactamases. Biochemistry 31:2316-28 (1992) PMID:1540587
* Heck T et al. Enzyme-catalyzed formation of beta-peptides: beta-peptidyl aminopeptidases BapA and DmpA acting as beta-peptide-synthesizing enzymes. Chem Biodivers 4:2016-30 (2007) PMID:17886858
